Pimelyl-[acyl-carrier protein] methyl ester (cpd21088) in ModelSEED biochemistry

formula C8H13O3RS, charge 0; SMILES *[NH2+][C@@H](COP(=O)([O-])OCC(C)(C)[C@@H](O)C(=O)NCCC(=O)NCCSC(=O)CCCCCC(=O)OC)C(*)=O

Synonyms: O-[S-(6-methoxycarbonylhexanoyl)pantetheine-4'-phosphoryl]-L-serine(1-) residue; Pimeloyl-ACP-methyl-esters; Pimeloyl-[acp] methyl ester; Pimeloyl-[acyl-carrier protein] methyl ester; Pimelyl-[acp] methyl ester; a pimeloyl-[acp] methyl ester; a pimeloyl-[acyl-carrier protein] methyl ester; a pimelyl-[acp] methyl ester

KEGG C19846; MetaCyc Pimeloyl-ACP-methyl-esters; ChEBI 82735

Formed in:
- NADPH + H+ + Enoylpimeloyl-ACP-methyl-esters <=> NADP + Pimelyl-[acyl-carrier protein] methyl ester (rxn21863, EC 1.3.1.10)
- NADPH + H+ + Enoylpimeloyl-[acp] methyl ester <=> NADP + Pimelyl-[acyl-carrier protein] methyl ester (rxn40021)
Consumed in:
- H2O + Pimelyl-[acyl-carrier protein] methyl ester <=> Methanol + Pimelyl-[acyl-carrier protein] (rxn16573, EC 3.1.1.85)
- NAD + Pimelyl-[acyl-carrier protein] methyl ester <=> NADH + H+ + Enoylpimeloyl-ACP-methyl-esters (rxn45550)